abscisic acid biosynthetic gene cluster (FunBGCs FBGC00436)

Organism: Plenodomus lingam JN3
Core enzymes: HR-PKS, TC (ABA3)

Genes, in cluster order
- abl5 (LEMA_P087700.1; CBX99531.1; 551 aa, -): cytochrome P450 monooxygenase Abl5
- abl6 (LEMA_P087710.1; CBX99532.1; 495 aa, -): acetyltransferase Abl6
- abl2 (LEMA_P087720.1; CBX99533.1; 530 aa, +): cytochrome P450 monooxygenase Abl2
- pks5 (LEMA_P087730.1; CBX99534.1; 2569 aa, -): polyketide synthase Pks5
- abl1 (LEMA_P087750.1; CBX99536.1; 539 aa, -): cytochrome P450 monooxygenase Abl1
- abl3 (LEMA_P087760.1; CBX99537.1; 426 aa, +): terpene synthase Abl3
- abl7 (LEMA_P087770.1; CBX99538.1; 601 aa, +): transcription factor Abl7

References: PMID 31034868, doi:10.1016/j.fgb.2019.04.015